coenzyme gamma-F420-2:alpha-L-glutamate ligase
Rhea reaction RHEA:42332

Enzyme classification: EC 6.3.2.32, coenzyme gamma-F420-2:alpha-L-glutamate ligase
Equation: oxidized coenzyme F420-2 + L-glutamate + ATP = oxidized coenzyme alpha-F420-3 + ADP + phosphate + H(+)
Left side:
- oxidized coenzyme F420-2 [coenzyme γ-F420-2(5−)]: CHEBI:57922; formula C29H31N5O18P, charge -5; SMILES C[C@H](OP(=O)([O-])OC[C@@H](O)[C@@H](O)[C@@H](O)Cn1c2nc(=O)[n-]c(=O)c-2cc2ccc(O)cc21)C(=O)N[C@@H](CCC(=O)N[C@@H](CCC(=O)[O-])C(=O)[O-])C(=O)[O-]
- L-glutamate [L-glutamate(1−)]: CHEBI:29985; formula C5H8NO4, charge -1; SMILES [NH3+][C@@H](CCC(=O)[O-])C(=O)[O-]
- ATP [ATP(4−)]: CHEBI:30616; formula C10H12N5O13P3, charge -4; SMILES Nc1ncnc2c1ncn2[C@@H]1O[C@H](COP(=O)([O-])OP(=O)([O-])OP(=O)([O-])[O-])[C@@H](O)[C@H]1O
Right side:
- oxidized coenzyme alpha-F420-3 [coenzyme α-F420-3(6−)]: CHEBI:59923; formula C34H37N6O21P, charge -6; SMILES C[C@H](OP(=O)([O-])OC[C@@H](O)[C@@H](O)[C@@H](O)Cn1c2nc(=O)[n-]c(=O)c-2cc2ccc(O)cc21)C(=O)N[C@@H](CCC(=O)N[C@@H](CCC(=O)N[C@@H](CCC(=O)[O-])C(=O)[O-])C(=O)[O-])C(=O)[O-]
- ADP [ADP(3−)]: CHEBI:456216; formula C10H12N5O10P2, charge -3; SMILES Nc1ncnc2c1ncn2[C@@H]1O[C@H](COP(=O)([O-])OP(=O)([O-])[O-])[C@@H](O)[C@H]1O
- phosphate [hydrogenphosphate]: CHEBI:43474; formula HO4P, charge -2; SMILES O=P([O-])([O-])O
- H(+) [hydron]: CHEBI:15378; formula H, charge 1; SMILES [H+]
Reaction SMILES (left to right): C[C@H](OP(=O)([O-])OC[C@@H](O)[C@@H](O)[C@@H](O)CN1C2=CC(O)=CC=C2/C=C2C(=O)[N-]C(=O)\N=C/21)C(=O)N[C@@H](CCC(=O)N[C@@H](CCC(=O)[O-])C(=O)[O-])C(=O)[O-].[NH3+][C@@H](CCC(=O)[O-])C(=O)[O-].NC1=NC=NC2=C1N=CN2[C@@H]1O[C@H](COP(=O)([O-])OP(=O)([O-])OP(=O)([O-])[O-])[C@@H](O)[C@H]1O>>C[C@H](OP(=O)([O-])OC[C@@H](O)[C@@H](O)[C@@H](O)CN1C2=CC(O)=CC=C2/C=C2C(=O)[N-]C(=O)\N=C/21)C(=O)N[C@@H](CCC(=O)N[C@@H](CCC(=O)N[C@@H](CCC(=O)[O-])C(=O)[O-])C(=O)[O-])C(=O)[O-].NC1=NC=NC2=C1N=CN2[C@@H]1O[C@H](COP(=O)([O-])OP(=O)([O-])[O-])[C@@H](O)[C@H]1O.O=P([O-])([O-])O.[H+]
Status: approved, chemically balanced.
Gene Ontology function: GO:0043774 coenzyme F420-2 alpha-glutamyl ligase activity
Cross-references: MetaCyc RXN-8087; KEGG R09401

Enzymes curated in Swiss-Prot (2 proteins, 2 organisms):
- Methanocaldococcus jannaschii (strain ATCC 43067 / DSM 2661 / JAL-1 / JCM 10045 / NBRC 100440) (Methanococcus jannaschii): cofF, Coenzyme gamma-F420-2:alpha-L-glutamate ligase (Q58407; experimental; PMID:12909715)
- Methanococcus maripaludis (strain DSM 14266 / JCM 13030 / NBRC 101832 / S2 / LL): cofF, Coenzyme gamma-F420-2:alpha-L-glutamate ligase (Q6M0U8)

Literature: PMID:12911320, PMID:12909715
